Candidate Homo sapiens genes, from OCR of the figure and alias matching: MYD88, CARD11, BCL10, RELA

Caption: NF-κB signaling pathway and cancer related mutations. Only canonical (classical) pathway is shown. Extracellular stimuli transmitted though receptor complexes activate IKK via phosphorylation. Consequently, IKK phosphorylates IκB, leading to its dissociation from inactive NF-κB complex and ubiquitin-mediated proteasomal degradation. Freed from IκB, active NF-κB dimer translocates into the nucleus and induces the transcription of various target genes involved in multiple cellular pathways. Cancer-relevant mutations, indicated in orange boxes, can occur in all steps of NF-κB signaling cascade.
Paper: NF-κB in Cellular Senescence and Cancer Treatment. Hua Jing, et al. Mol Cells. 2014 Mar 31;37(3):189-195. PMC3969038, F1
Pathway figure: NFKB signaling pathway and cancer related mutations
